Reaction catalysed:
- 1D-myo-inositol 1,4,5-trisphosphate + H2O = 1D-myo-inositol 1,4-bisphosphate + phosphate
- 1D-myo-inositol 1,3,4,5-tetrakisphosphate + H2O = 1D-myo-inositol 1,3,4-trisphosphate + phosphate
Rhea reactions: 1D-myo-inositol 1,3,4,5-tetrakisphosphate + H2O = 1D-myo-inositol 1,3,4-trisphosphate + phosphate (RHEA:11392); 1D-myo-inositol 1,4,5-trisphosphate + H2O = 1D-myo-inositol 1,4-bisphosphate + phosphate (RHEA:19797)
Cofactors recorded on its proteins: Mg(2+) (23)

Swiss-Prot proteins (23 in 7 organisms):
- Arabidopsis thaliana (Mouse-ear cress): IP5P1 (Q84MA2), IP5P2 (Q9FUR2), IP5P12 (O80560), IP5P13 (Q9SYK4)
- Caenorhabditis elegans: ipp-5 (Q17848)
- Canis lupus familiaris (Dog) (Canis familiaris): INPP5A (Q29467)
- Homo sapiens (Human): INPP5A (Q14642), INPP5B (P32019), INPP5K (Q9BT40), OCRL (Q01968), INPP5J (Q15735), INPP5D (Q92835)
- Mus musculus (Mouse): Inpp5a (Q7TNC9), Inpp5b (Q8K337), Inpp5k (Q8C5L6), Ocrl (Q6NVF0), Inpp5j (P59644), Inpp5d (Q9ES52)
- Rattus norvegicus (Rat): Inpp5a (D3ZZX1), Ocrl (D3ZGS3), Inpp5j (Q9JMC1), Inpp5d (P97573)
- Xenopus laevis (African clawed frog): inpp5d (Q6P4S2)

This is EC 3.1.3.56, inositol-polyphosphate 5-phosphatase.
Other names: 5PTase; D-myo-inositol(1,4,5)/(1,3,4,5)-polyphosphate 5-phosphatase; D-myo-inositol 1,4,5-triphosphate 5-phosphatase; D-myo-inositol 1,4,5-trisphosphate 5-phosphatase; inosine triphosphatase; inositol-1,4,5-trisphosphate/1,3,4,5-tetrakisphosphate 5-phosphatase; inositol-1,4,5-trisphosphate 5-phosphatase; inositol 1,4,5-trisphosphate phosphatase; inositol phosphate 5-phosphomonoesterase; inositol polyphosphate-5-phosphatase; inositol trisphosphate phosphomonoesterase; Ins(1,4,5)P3 5-phosphatase; InsP3/Ins(1,3,4,5)P4 5-phosphatase; L-myo-inositol 1,4,5-trisphosphate-monoesterase; myo-inositol-1,4,5-trisphosphate 5-phosphatase; type I inositol-polyphosphate phosphatase
Class: Hydrolases (EC 3.-.-.-) > Acting on ester bonds (EC 3.1.-.-) > Phosphoric monoester hydrolases (EC 3.1.3.-)
Comments:
- This enzyme is distinguished from the family of enzymes classified under EC 3.1.3.36 by its inability to dephosphorylate inositol lipids.
